Pathway: L-arginine biosynthesis
Organism: Xanthomonas campestris pv. campestris (strain 8004)

Class: Amino-acid biosynthesis

Sub-pathway: L-arginine from L-ornithine and carbamoyl phosphate
Step 3 of 3: Argininosuccinate lyase, gene argH (XC_1876), UniProt Q4UVI4, EC 4.3.2.1
  2-(N(omega)-L-arginino)succinate = fumarate + L-arginine [RHEA:24020]
  Location: Cytoplasm
  Evidence for the pathway: by sequence model

Sub-pathway: N(2)-acetyl-L-ornithine from L-glutamate
Step 3 of 4: N-acetyl-gamma-glutamyl-phosphate reductase, gene argC (XC_1875), UniProt Q4UVI5, EC 1.2.1.38
  N-acetyl-L-glutamate 5-semialdehyde + phosphate + NADP(+) = N-acetyl-L-glutamyl 5-phosphate + NADPH + H(+) [RHEA:21588]
  Location: Cytoplasm
  Evidence for the pathway: by sequence model
